Ligand: [125I]HEAT (BE2254)
Type: synthetic organic

Targets:
- α1A-adrenoceptor [ADRA1A] (antagonist; pKd 9.7-9.9; human; PMID 7651358, 8719417, 23935897)
- α1B-adrenoceptor [ADRA1B] (antagonist, inverse agonist; pKd 9.9-10.2; human; PMID 11337028, 7651358, 7815325)
- α1D-adrenoceptor [ADRA1D] (antagonist; pKd 9.5-9.9; human; PMID 7651358, 7815325)